Adenosylcobalamin biosynthesis in Burkholderia vietnamiensis (strain G4 / LMG 22486) (Burkholderia cepacia (strain R1808))

Class: Cofactor biosynthesis

Member: Cobyric acid synthase, gene cobQ (Bcep1808_2530), UniProt A4JGX5
  Function: Catalyzes amidations at positions B, D, E, and G on adenosylcobyrinic A,C-diamide. NH(2) groups are provided by glutamine, and one molecule of ATP is hydrogenolyzed for each amidation.
  Evidence for the pathway: by sequence model

Sub-pathway: cob(II)yrinate a,c-diamide from sirohydrochlorin (anaerobic route)
Step 6 of 10: Cobalt-precorrin-5B C(1)-methyltransferase, gene cbiD (Bcep1808_1612), UniProt A4JEB6, EC 2.1.1.195
  Co-precorrin-5B + S-adenosyl-L-methionine = Co-precorrin-6A + S-adenosyl-L-homocysteine [RHEA:26285]
  Evidence for the pathway: by sequence model
